MNXR179874: R_R07916_c

Reaction: all-trans-phytoene (MNXM1370263) = 2 (2E,6E,10E)-geranylgeranyl diphosphate (MNXM728266)
Not balanced or not checked.
Compounds:
- all-trans-phytoene (MNXM1370263; chebi:8191), C40H64, charge 0, SMILES CC(C)=CCC/C(C)=C/CC/C(C)=C/CC/C(C)=C/C=C/C=C(\C)CC/C=C(\C)CC/C=C(\C)CCC=C(C)C
- (2E,6E,10E)-geranylgeranyl diphosphate (MNXM728266; chebi:58756), C20H33O7P2, charge -3, SMILES CC(C)=CCC/C(C)=C/CC/C(C)=C/CC/C(C)=C/COP(=O)([O-])OP(=O)([O-])[O-]

The same reaction in each source database:
- ModelSEED rxn31537 (R_R07916_c): 2 Geranylgeranyl diphosphate = 2 H+ + Phytoene
